Ligand: F8WJ48
Organism: Mus musculus

Receptors in cell-cell communication lists:
Lrrc4c (Leucine-rich repeat-containing protein 4C): listed by OmniPath ligrecextra; stimulation; PMID 14595443, 21946559, 25411505, 19467332